Pathway figure: Schematic diagram illustrates the signaling pathway for IKKBeta-mediated Htt proteolysis
Paper: The role of IκB kinase complex in the neurobiology of Huntington's disease. Ali Khoshnan, et al. Neurobiol Dis. ;43(2):305-311. PMC3124142, F3
Candidate Homo sapiens genes, from OCR of the figure and alias matching: CASP14, CASP4, CASP7, CASP5, CASP12, CASP9, CASP8, CASP2, DTX1, CASP10, CASP6, IKBKB, HTT, CASP3, CASP1, CHUK

Caption: A schematic diagram illustrates the signaling pathway for IKKβ-mediated Htt proteolysis. DNA damage or cytokines activate IKKβ, which can phosphorylate Bcl-xL and reduce its level. Reduction of Bcl-xL levels triggers the activation of caspases, which cleave Htt. Inhibition of IKKβ or elevation IKKα and Bcl-xL prevent Htt proteolysis. N-terminal fragments of mutant HDx1 could further stimulate IKKβ by direct binding to the IKK complex (). These interactions could form a persistent cycle of IKK activation and Htt cleavage.
